coformycin biosynthetic gene cluster from Streptomyces kaniharaensis (MIBiG BGC0002462)

Organism: Streptomyces kaniharaensis (NCBI taxon 212423)
Biosynthetic class: saccharide
Locus: MK830994.1, positions 344-7060. Evidence linking the locus to the compound: Heterologous expression; Enzymatic assays
Annotation: completeness unknown, quality questionable.

Compounds
- coformycin: SMILES OC[C@H]1O[C@@H](N2C=NC3=C2NC=NC[C@H]3O)[C@H](O)[C@@H]1O; bioactivity: cytotoxic, inhibitor; database ids npatlas:NPA032755

Genes, in cluster order
- QTK22478.1: hypothetical protein. predicted role: biosynthetic, additional
- QTK22479.1: hypothetical protein
- cofA (QTK22480.1): short-chain dehydrogenase. predicted role: biosynthetic, additional
- cofB (QTK22481.1): SAICAR synthetase
- QTK22482.1: GntR family transcriptional regulator. predicted role: biosynthetic, additional; domain order Aminotran_1_2
- QTK22483.1: hypothetical protein
- cofC (QTK22484.1): major facilitator superfamily (MFS) transporter. predicted role: transport

References: PMID 32350138, doi:10.1073/pnas.2000111117